Divisome

Organism: Bacillus subtilis 168
Source: SubtiWiki functional category

Parent categories: Cellular processes > Cell envelope and cell division > Cell division

Genes and their functions:
- divIB (BSU_15240): septum formation
   product: cell-division protein, member of the divisome
   localization: cell membrane [PMID 9426141]
   essential: yes
- divIC (BSU_00620): septum formation
   product: cell-division protein, member of the divisome
   reaction: stabilizes ftsL against rasP cleavage [PMID 20644139]
   localization: membrane bound [PMID 9426141]
   essential: yes
- ezrA (BSU_29610): control of ftsZ ring formation
   product: ftsZ-interacting protein, member of the divisome
   reaction: inhibits ftsZ polymerization [PMID 25403286]; recruits PBP1]] to the division septum [PMID 25403286]; activates prkC [PMID 25845974]
   effectors: degradation of ezrA involves ftsH [PMID 24222488]
   localization: cell membrane (integral) [PMID 10449747]; 1 transmembrane domain at the N-terminus [PMID 25403286]
- ftsA (BSU_15280): formation of Z-ring
   product: cell division protein, member of the divisome
   reaction: required for septum recruitment of sftA [PMID 29439991]
   localization: during vegetative growth: uniform ftsA-ftsZ rings around the leading edge of the invaginating medial septum to orchestrate cell division (ftsA is proximal to the membrane and tethers ftsZ) [PMID 34018921]; at the onset of sporulation: ftsA-ftsZ filaments are assembled only on the mother cell side of the invaginating polar septum, this depends on spoIIE [PMID 34018921]; septal at the cell membrane (35% of the molecules) [PMID 29439991, 20566861]; cytoplasma (65% of the molecules) [PMID 29439991]; septal localization depends on the proton motive force [PMID 20566861]
- ftsL (BSU_15150): Z-ring maturation and focusing septal peptidoglycan synthesis
   product: cell division protein, member of the divisome
   effectors: degraded by rasP, stabilized against rasP cleavage by divIC [PMID 20644139]
   localization: cell membrane (according to UniProt); localizes to the division site, this depends on ftsW [PMID 27895631]
   essential: yes
- ftsW (BSU_14850): cell division
   product: SEDS family peptidoglycan glycosyltransferase
   reaction: principal peptidoglycan glycosyltransferase of the divisome [PMID 27525505]; [GlcNAc-(1→4)-Mur2Ac(oyl-L-Ala-γ-D-Glu-L-Lys-D-Ala-D-Ala)](n)-diphospho-di-trans,octa-cis-undecaprenol + β-D-GlcNAc-(1→4)-Mur2Ac(oyl-L-Ala-γ-D-Glu-L-Lys-D-Ala-D-Ala)-diphospho-di-trans,octa-cis-undecaprenol => [GlcNAc-(1→4)-Mur2Ac(oyl-L-Ala-γ-D-Glu-L-Lys-D-Ala-D-Ala)](n+1)-diphospho-di-trans-octa-cis-undecaprenol + di-trans,octa-cis-undecaprenyl diphosphate + H+ (according to UniProt)
   localization: integral membrane protein; localizes to the division site [PMID 27895631]; localization depends on ftsZ [PMID 26679002]
   essential: yes
- ftsZ (BSU_15290): formation of Z-ring
   product: cell-division initiation protein (septum formation), member of the divisome
   reaction: GTP + H2O => GDP + H+ + phosphate
   effectors: Z ring formation is inhibited upon binding of mciZ to FtsZ; bundling of FtsZ protofilaments into strikingly long and regular tubular structures reminiscent of eukaryotic microtubules requires the prior formation of large ring polymers of sepF [PMID 21224850]; interaction with ugtP inhibits ftsZ filament formation [PMID 22931116]; FtsZ polymerization is inhibited by interaction with minC [PMID 23577149]; Z ring formation requires pdhA in a pyruvate-dependent manner [PMID 24825009]; GTPase activity is stimulated upon interaction with gpsB [PMID 39602291]
   localization: during vegetative growth: uniform ftsA-ftsZ rings around the leading edge of the invaginating medial septum to orchestrate cell division (ftsA is proximal to the membrane and tethers ftsZ) [PMID 34018921]; at the onset of sporulation: ftsA-ftsZ filaments are assembled only on the mother cell side of the invaginating polar septum, this depends on spoIIE [PMID 34018921]
   essential: yes
- pbpB (BSU_15160): septation, cell division
   product: penicillin-binding protein 2B, member of the divisome
   reaction: septal cell wall synthesis (this function can be taken over by PBP3) [PMID 28792086]; assembly of the cell division complex (this is the reason for PbpB essentiality) [PMID 28792086]
   localization: cell membrane [PMID 23869552, 20870765]; localizes to the division site, this depends on ftsW [PMID 27895631, 23895585]; extracellular (signal peptide) [PMID 18957862]; localizes to the sporulation septum during sporulation [PMID 15758244]; during vegetative growth: septal [PMID 14731276]
   essential: yes
- sepF (BSU_15390): recruitment of ftsZ, recruits sftA to the Z-ring
   product: ftsZ-interacting protein, member of the divisome
   reaction: SepF assembles into very large (∼50 nm diameter) rings. These rings are able to bundle ftsZ protofilaments into strikingly long and regular tubular structures reminiscent of eukaryotic microtubules [PMID 21224850]; SepF anchors ftsZ bundles to the membrane [PMID 24218584]
   localization: septum [PMID 16420366]; membrane [PMID 24218584]; colocalizes with the Z-ring [PMID 38198550]
- zapA (BSU_28610): control of Z-ring formation
   product: Z-ring-associated protein, member of the divisome
   localization: colocalizes with the Z-ring [PMID 38198550]
